chrdl2 (ZFIN:ZDB-GENE-081104-305)
Organism: Danio rerio
Type: Gene Ontology causal activity model

Annotated activities:
- chrdl2 acts causally upstream of or within dorsal/ventral pattern formation [PMID 20226780]